desmoglein 2
KEGG ortholog K07597
Symbol: DSG2

Pathways:
Cornified envelope formation (map04382)
Cadherin signaling (map04519)
Cytoskeleton in muscle cells (map04820)
Arrhythmogenic right ventricular cardiomyopathy (map05412)

Diseases:
Arrhythmogenic right ventricular cardiomyopathy (H00293)
Dilated cardiomyopathy (H00294)

Functional classification:
KEGG Orthology (KO) > Brite Hierarchies > Protein families: signaling and cellular processes > Cell adhesion molecules
Cell adhesion molecules > Cadherins > Major cadherins

Genes in model organisms:
Homo sapiens (human): DSG2
Mus musculus (house mouse): Dsg2
Rattus norvegicus (rat): Dsg2
Danio rerio (zebrafish): dsg2l, dsg2.1

References:
Schafer S et al. Identification of the ubiquitous human desmoglein, Dsg2, and the expression catalogue of the desmoglein subfamily of desmosomal cadherins. Exp Cell Res 211:391-9 (1994) PMID:8143788
Cirillo N et al. The most widespread desmosomal cadherin, desmoglein 2, is a novel target of caspase 3-mediated apoptotic machinery. J Cell Biochem 103:598-606 (2008) doi:10.1002/jcb.21431
